C5 (complement component 5)
Signalling relations curated in SPIKE. Organism: Homo sapiens.

Upstream: C3 activates (+) C5. Extracted automatically from Kegg XML filespath:hsa04610
Downstream: C5 activates (+) C6. Extracted automatically from Kegg XML filespath:hsa04610
Downstream: C5 activates (+) C5AR1. Extracted automatically from Kegg XML filespath:hsa04610